Enzyme class EC 1.17.5.-: Oxidoreductases > Acting on CH or CH2 groups > With a quinone or similar compound as acceptor

Members:

- EC 1.17.5.1: phenylacetyl-CoA dehydrogenase. phenylacetyl-CoA + 2 a ubiquinone + H2O = phenylglyoxylyl-CoA + 2 a ubiquinol
- EC 1.17.5.2: caffeine dehydrogenase. caffeine + a ubiquinone + H2O = 1,3,7-trimethylurate + a ubiquinol
- EC 1.17.5.3: formate dehydrogenase-N. a quinone + formate + H(+) = a quinol + CO2
